L-Lactate (cpd00159) in ModelSEED biochemistry

formula C3H5O3, charge -1, mass 89.0; SMILES C[C@H](O)C(=O)[O-]; InChIKey JVTAAEKCZFNVCJ-REOHCLBHSA-M

Synonyms: (+)-lactate; (2S)-2-hydroxypropanoate; (S)-lactate; (S)-lactic acid; (S)-Lactate; L(+)-lactate; L-(+)-lactate; L-Lactic acid

KEGG C00186; MetaCyc CPD-24844, L-LACTATE; ChEBI 16651; BiGG lac__L

Formed in:
- H2O + NAD + L-Lactaldehyde => NADH + 2 H+ + L-Lactate (rxn01053, EC 1.2.1.-, 1.2.1.21)
- H2O + (S)-2-O-Sulfolactate => Sulfate + H+ + L-Lactate (rxn01055, EC 3.1.6.17)
- Propionate + Lactoyl-CoA <=> Propionyl-CoA + L-Lactate (rxn01056, EC 2.8.3.-, 2.8.3.1)
- Acetate + Lactoyl-CoA <=> Acetyl-CoA + L-Lactate (rxn03798, EC 2.8.3.1)
- H+ [outside] + L-Lactate [outside] <=> H+ [inside] + L-Lactate [inside] (rxn05602)
- 2 H+ [outside] + L-Malate [outside] + L-Lactate [inside] + Na+ [inside] <=> 2 H+ [inside] + L-Malate [inside] + L-Lactate [outside] + Na+ [outside] (rxn05604)
- L-Lactate [inside] <=> L-Lactate [outside] (rxn08795)
- H+ [outside] + L-Lactate [inside] <=> H+ [inside] + L-Lactate [outside] (rxn10818)
- H+ + L-Malate => CO2 + L-Lactate (rxn11132, EC 4.1.1.101)
- H+ [outside] + L-Lactate [third compartment] <=> H+ [inside] + L-Lactate [inside] (rxn12365)
- H2O + NADP + L-Lactaldehyde => NADPH + 2 H+ + L-Lactate (rxn19115, EC 1.2.1.-)
- H2O + L-2,4-diketo-3-deoxyrhamnonate => Pyruvate + H+ + L-Lactate (rxn22386)
- 2 H2O + L-lactide => 2 H+ + 2 L-Lactate (rxn25346)
- Pyruvate + 2 H+ + 2 e- <=> L-Lactate (rxn26299)
- NAD + L-Lactaldehyde => NADH + L-Lactate (rxn30724)
- H2O + NADP + D-Lactaldehyde => NADPH + 2 H+ + L-Lactate (rxn36499, EC 1.2.1.5)
- H2O + NAD + D-Lactaldehyde => NADH + 2 H+ + L-Lactate (rxn36500, EC 1.2.1.5)
- H2O + NADP + 2-Oxopropanal <=> NADPH + L-Lactate (rxn36651, EC 1.2.1.5)
- H2O + NAD + 2-Oxopropanal <=> NADH + L-Lactate (rxn36652, EC 1.2.1.3, 1.2.1.5)
- Pyruvate + 2 H+ + 2,3-Dimethyl-5-phytylquinol => L-Lactate + beta-Tocopherol (rxn38891)
- Pyruvate + 2 H+ + 2-Methyl-6-phytylquinol => L-Lactate + delta-Tocopherol (rxn38895)
- Pyruvate + 2 H+ + 2,3-Dimethyl-5-phytylquinol => L-Lactate + gamma-Tocopherol (rxn38896)
- Pyruvate + FADH2 => FAD + L-Lactate (rxn48580)
- L-Malate [outside] + L-Lactate [inside] <=> L-Malate [inside] + L-Lactate [outside] (rxn58574)
- Pyruvate [inside] + 2 H+ [inside] + 2 e- [outside] <=> L-Lactate [inside] (rxn59162)
- L-Lactate <=> L-Lactate (rxn60792)
Consumed in:
- 2 Cytochrome c3+ + L-Lactate <=> Pyruvate + 2 Cytochrome c2+ (rxn00145, EC 1.1.2.3)
- O2 + L-Lactate => H2O + CO2 + Acetate (rxn00229, EC 1.13.12.4)
- NAD + L-Lactate <=> NADH + Pyruvate + H+ (rxn00499, EC 1.1.1.27)
- L-Lactate <=> Formate + Acetaldehyde (rxn00542, EC 4.1.2.36)
- Oxaloacetate + L-Lactate <=> Pyruvate + L-Malate (rxn01054, EC 1.1.99.7)
- L-Lactate <=> D-Lactate (rxn01057, EC 5.1.2.1)
- L-Lactate + Ubiquinone-8 => Pyruvate + Ubiquinol-8 (rxn08792, EC 1.1.2.3)
- L-Lactate + Menaquinone 8 <=> Pyruvate + Menaquinol 8 (rxn08793, EC 1.1.2.3)
- GTP + L-Lactate <=> GDP + H+ + 2-phospho-L-lactate (rxn10420)
- L-Lactate + Q <=> Pyruvate + QH2 (rxn12294)
- 2 H+ [inside] + 2 Cytochrome c3+ [outside] + L-Lactate [inside] <=> Pyruvate [inside] + 2 H+ [outside] + 2 Cytochrome c2+ [outside] (rxn13333)
- L-Lactate + Menaquinone 7 <=> Pyruvate + mql7 (rxn13719, EC 1.1.2.3)
- L-Lactate + methylmenaquinone 7 <=> Pyruvate + methymenaquinol 7 (rxn13720, EC 1.1.2.3)
- L-Lactate + Q <=> Pyruvate + Ubiquinol-8 (rxn13848)
- L-Lactate + 2 Cytochromes-C-Oxidized <=> Pyruvate + 2 H+ + 2 Cytochromes-C-Reduced (rxn20010, EC 1.1.2.3)
- L-Lactate + Acceptor <=> Pyruvate + Donor-H2 (rxn20011)
- GTP + L-Lactate <=> GDP + H+ + (2S)-2-phospholactate (rxn24595)
- L-Lactate + EG11962-MONOMER <=> CPLX0-7689 (rxn28711)
- L-Lactate + VITAMIN_K_2 <=> Pyruvate + Menaquinol 8 (rxn38846)
- L-Lactate + Ubiquinone-8 <=> Pyruvate + ubiquinol(8) (rxn38847)
- L-Lactate + L-Threonine => H2O + 3 H+ + N-Acetyl-L-glutamate (rxn38865, EC 3.5.1.14)
- L-Lactate + coenzyme-Q7 => Pyruvate + ubiquinol(7) (rxn38892)
- L-Lactate + Ubiquinone-9 => Pyruvate + ubiquinol(9) (rxn38893)
- L-Lactate + Ubidecarenone => Pyruvate + ubiquinol(10) (rxn38894)
- L-Lactate + Ubiquinone-6 <=> Pyruvate + QH2 (rxn38897)
- O2 + L-Lactate => Pyruvate + H2O2 (rxn41759, EC 1.1.3.2)
- L-Lactate + ETR-Quinones <=> Pyruvate + ETR-Quinols (rxn47983)
- L-Lactate + 2 Fe(III)-[cytochrome c] <=> Pyruvate + 2 H+ + 2 Fe(II)-[cytochrome c] (rxn49316)
- L-Lactate + Sulfur-Acceptors <=> Pyruvate + 2 H+ + Donor-H2 (rxn52159)
- L-Phenylalanine + L-Lactate <=> H2O + N-[(S)-lactoyl]-L-phenylalanine (rxn56152)
- L-Lactate [inside] + ETR-Quinones [outside] <=> Pyruvate [inside] + ETR-Quinols [outside] (rxn58669)
- L-Lactate [inside] + MK-9 [outside] <=> Pyruvate [inside] + MKH2-9 [outside] (rxn58861)